Category: intracellular (part 1 of 4)
Organism: Homo sapiens
Source: ComPPI, locational category of intercellular communication

Members (14629):
, 2, A1BG, A1CF, A4GALT, AAAS, AACS, AADAC, AADAT, AAGAB, AAK1, AAMDC, AAMP, AANAT, AAR2, AARD, AARS1, AARS2, AARSD1, AASDH, AASDHPPT, AASS, AATF, AATK, ABAT, ABCA1, ABCA10, ABCA12, ABCA13, ABCA2, ABCA3, ABCA4, ABCA5, ABCA6, ABCA7, ABCA9, ABCB1, ABCB10, ABCB4, ABCB6, ABCB7, ABCB8, ABCB9, ABCC10, ABCC4, ABCC5, ABCC6, ABCC8, ABCC9, ABCD1
ABCD2, ABCD3, ABCD4, ABCE1, ABCF1, ABCF2, ABCF3, ABCG1, ABCG2, ABCG5, ABCG8, ABHD10, ABHD11, ABHD12B, ABHD14A, ABHD14B, ABHD15, ABHD17A, ABHD17B, ABHD2, ABHD3, ABHD4, ABHD5, ABHD6, ABHD8, ABI1, ABI2, ABI3, ABI3BP, ABITRAM, ABL1, ABL2, ABLIM1, ABLIM2, ABLIM3, ABO, ABR, ABRA, ABRACL, ABRAXAS1, ABRAXAS2, ABT1, ABTB1, ABTB2, ABTB3, ACAA1, ACAA2, ACACA, ACACB, ACAD10
ACAD11, ACAD8, ACAD9, ACADL, ACADM, ACADS, ACADSB, ACADVL, ACAP1, ACAP2, ACAP3, ACAT1, ACAT2, ACBD3, ACBD4, ACBD5, ACBD6, ACBD7, ACCS, ACD, ACE, ACHE, ACIN1, ACKR2, ACKR3, ACKR4, ACLY, ACMSD, ACO1, ACO2, ACOT1, ACOT11, ACOT12, ACOT13, ACOT2, ACOT4, ACOT6, ACOT7, ACOT8, ACOT9, ACOX1, ACOX2, ACOX3, ACOXL, ACP1, ACP2, ACP3, ACP5, ACP6, ACP7
ACR, ACRBP, ACSBG1, ACSBG2, ACSF2, ACSF3, ACSL1, ACSL3, ACSL4, ACSL5, ACSL6, ACSM1, ACSM2B, ACSM3, ACSM5, ACSS1, ACSS2, ACSS3, ACTA1, ACTA2, ACTB, ACTBL2, ACTC1, ACTG1, ACTG2, ACTL6A, ACTL6B, ACTL7A, ACTL7B, ACTL8, ACTMAP, ACTN1, ACTN2, ACTN3, ACTN4, ACTR10, ACTR1A, ACTR1B, ACTR2, ACTR3, ACTR3B, ACTR3C, ACTR5, ACTR6, ACTR8, ACTRT1, ACVR1, ACVR1B, ACVR2A, ACVR2B
ACVRL1, ACY1, ACY3, ACYP1, ACYP2, ADA, ADA2, ADAD2, ADAM10, ADAM12, ADAM15, ADAM17, ADAM19, ADAM28, ADAM32, ADAM33, ADAM8, ADAM9, ADAMTS1, ADAMTS12, ADAMTS13, ADAMTS17, ADAMTS2, ADAMTS3, ADAMTS4, ADAMTS5, ADAMTS7, ADAMTS9, ADAMTSL1, ADAMTSL2, ADAMTSL3, ADAMTSL4, ADAP1, ADAP2, ADAR, ADARB1, ADARB2, ADAT1, ADAT2, ADAT3, ADCK1, ADCK2, ADCK5, ADCY1, ADCY10, ADCY2, ADCY3, ADCY4, ADCY5, ADCY6
ADCY7, ADCY8, ADCY9, ADCYAP1R1, ADD1, ADD2, ADD3, ADGRA2, ADGRA3, ADGRB1, ADGRB2, ADGRD1, ADGRE5, ADGRG5, ADGRV1, ADH1A, ADH1B, ADH1C, ADH4, ADH5, ADH6, ADH7, ADHFE1, ADI1, ADIRF, ADISSP, ADK, ADM, ADNP, ADNP2, ADO, ADPGK, ADPRH, ADPRS, ADRA1A, ADRA1B, ADRA2A, ADRA2C, ADRM1, ADSL, ADSS1, ADSS2, ADTRP, AEBP1, AEBP2, AEN, AFAP1, AFAP1L1, AFAP1L2, AFDN
AFF1, AFF2, AFF3, AFF4, AFG1L, AFG2A, AFG2B, AFG3L2, AFMID, AFTPH, AGA, AGAP1, AGAP11, AGAP2, AGAP3, AGAP4, AGAP5, AGAP7P, AGBL2, AGBL5, AGER, AGFG1, AGFG2, AGGF1, AGK, AGL, AGMAT, AGO1, AGO2, AGO3, AGO4, AGPAT1, AGPAT2, AGPAT4, AGPAT5, AGPS, AGR2, AGR3, AGRN, AGT, AGTPBP1, AGTRAP, AGXT, AGXT2, AHCTF1, AHCY, AHCYL1, AHCYL2, AHDC1, AHI1
AHNAK, AHNAK2, AHR, AHRR, AHSA1, AHSA2P, AHSG, AHSP, AICDA, AIDA, AIF1, AIF1L, AIFM1, AIFM2, AIFM3, AIG1, AIM2, AIMP1, AIMP2, AIP, AIPL1, AIRE, AIRIM, AJUBA, AK1, AK2, AK3, AK4, AK5, AK6, AK7, AK8, AK9, AKAIN1, AKAP1, AKAP10, AKAP11, AKAP12, AKAP13, AKAP14, AKAP17A, AKAP3, AKAP4, AKAP5, AKAP6, AKAP7, AKAP8, AKAP8L, AKAP9, AKIP1
AKIRIN1, AKIRIN2, AKNA, AKNAD1, AKR1A1, AKR1B1, AKR1B10, AKR1B15, AKR1C1, AKR1C2, AKR1C3, AKR1C4, AKR1D1, AKR7A2, AKR7A3, AKR7L, AKT1, AKT1S1, AKT2, AKT3, AKTIP, ALAD, ALAS1, ALAS2, ALB, ALDH16A1, ALDH18A1, ALDH1A1, ALDH1A2, ALDH1A3, ALDH1B1, ALDH1L1, ALDH1L2, ALDH2, ALDH3A1, ALDH3A2, ALDH3B1, ALDH4A1, ALDH5A1, ALDH6A1, ALDH7A1, ALDH8A1, ALDH9A1, ALDOA, ALDOB, ALDOC, ALG1, ALG13, ALG14, ALG2
ALG3, ALG5, ALG8, ALK, ALKBH1, ALKBH2, ALKBH3, ALKBH4, ALKBH5, ALKBH7, ALKBH8, ALLC, ALMS1, ALOX12, ALOX12B, ALOX15, ALOX15B, ALOX5, ALOX5AP, ALOXE3, ALPK1, ALPK3, ALPL, ALS2, ALS2CL, ALX1, ALX3, ALX4, ALYREF, AMACR, AMBRA1, AMD1, AMDHD1, AMDHD2, AMER1, AMER2, AMER3, AMFR, AMH, AMIGO1, AMIGO2, AMMECR1, AMMECR1L, AMN, AMOT, AMOTL1, AMOTL2, AMPD1, AMPD2, AMPD3
AMPH, AMT, AMY2B, AMZ1, AMZ2, ANAPC1, ANAPC10, ANAPC11, ANAPC13, ANAPC15, ANAPC16, ANAPC2, ANAPC4, ANAPC5, ANAPC7, ANG, ANGEL1, ANGEL2, ANGPTL4, ANGPTL6, ANGPTL8, ANK1, ANK2, ANK3, ANKAR, ANKDD1A, ANKEF1, ANKFY1, ANKH, ANKHD1, ANKIB1, ANKK1, ANKMY1, ANKMY2, ANKRA2, ANKRD1, ANKRD10, ANKRD11, ANKRD12, ANKRD13A, ANKRD13B, ANKRD13C, ANKRD13C-DT, ANKRD13D, ANKRD17, ANKRD18A, ANKRD2, ANKRD20A1, ANKRD20A12P, ANKRD22
ANKRD23, ANKRD24, ANKRD26, ANKRD26P1, ANKRD27, ANKRD28, ANKRD29, ANKRD30A, ANKRD30B, ANKRD33B, ANKRD34A, ANKRD35, ANKRD36B, ANKRD36BP1, ANKRD37, ANKRD39, ANKRD40, ANKRD40CL, ANKRD42, ANKRD44, ANKRD45, ANKRD46, ANKRD49, ANKRD50, ANKRD52, ANKRD53, ANKRD54, ANKRD55, ANKRD6, ANKRD65, ANKRD7, ANKRD9, ANKS1A, ANKS1B, ANKS3, ANKS4B, ANKS6, ANKZF1, ANLN, ANO10, ANO5, ANO6, ANP32A, ANP32B, ANP32CP, ANP32E, ANPEP, ANTKMT, ANTXR2, ANXA1
ANXA10, ANXA11, ANXA13, ANXA2, ANXA2R, ANXA3, ANXA4, ANXA5, ANXA6, ANXA7, ANXA8, ANXA8L1, ANXA9, AOAH, AOC1, AOC3, AOPEP, AOX1, AP1AR, AP1B1, AP1G1, AP1G2, AP1M1, AP1M2, AP1S1, AP1S2, AP1S3, AP2A1, AP2A2, AP2B1, AP2M1, AP2S1, AP3B1, AP3B2, AP3D1, AP3M1, AP3M2, AP3S1, AP3S2, AP4B1, AP4E1, AP4M1, AP4S1, AP5B1, AP5M1, AP5S1, AP5Z1, APAF1, APBA1, APBA2
APBA3, APBB1, APBB1IP, APBB2, APBB3, APC, APC2, APCDD1, APCDD1L, APEH, APEX1, APEX2, API5, APIP, APLF, APLP1, APLP2, APOA1, APOA2, APOA4, APOB, APOBEC1, APOBEC2, APOBEC3A, APOBEC3B, APOBEC3C, APOBEC3F, APOBEC3G, APOBEC3H, APOC3, APOC4, APOD, APOE, APOL1, APOL2, APOL3, APOL4, APOL5, APOL6, APOLD1, APOO, APOOL, APP, APPBP2, APPL1, APPL2, APRT, APTX, AQP1, AQP11
AQP2, AQP3, AQP4, AQP8, AQP9, AQR, AR, ARAF, ARAP1, ARAP2, ARAP3, ARB2A, ARC, ARCN1, AREG, AREL1, ARF1, ARF3, ARF4, ARF5, ARF6, ARFGAP1, ARFGAP2, ARFGAP3, ARFGEF1, ARFGEF2, ARFGEF3, ARFIP1, ARFIP2, ARG1, ARG2, ARGLU1, ARHGAP1, ARHGAP10, ARHGAP11A, ARHGAP12, ARHGAP15, ARHGAP17, ARHGAP18, ARHGAP19, ARHGAP20, ARHGAP21, ARHGAP22, ARHGAP23, ARHGAP24, ARHGAP25, ARHGAP26, ARHGAP27, ARHGAP28, ARHGAP29
ARHGAP31, ARHGAP32, ARHGAP33, ARHGAP35, ARHGAP36, ARHGAP39, ARHGAP4, ARHGAP42, ARHGAP44, ARHGAP45, ARHGAP5, ARHGAP5-AS1, ARHGAP6, ARHGAP8, ARHGAP9, ARHGDIA, ARHGDIB, ARHGDIG, ARHGEF1, ARHGEF10, ARHGEF10L, ARHGEF11, ARHGEF12, ARHGEF15, ARHGEF16, ARHGEF17, ARHGEF18, ARHGEF19, ARHGEF2, ARHGEF25, ARHGEF26, ARHGEF28, ARHGEF3, ARHGEF33, ARHGEF35, ARHGEF37, ARHGEF38, ARHGEF39, ARHGEF4, ARHGEF40, ARHGEF5, ARHGEF6, ARHGEF7, ARHGEF9, ARID1A, ARID1B, ARID2, ARID3A, ARID3B, ARID3C
ARID4A, ARID4B, ARID5A, ARID5B, ARIH1, ARIH2, ARK2C, ARK2N, ARL1, ARL10, ARL11, ARL13A, ARL13B, ARL14, ARL14EP, ARL15, ARL2, ARL2BP, ARL3, ARL4A, ARL4C, ARL4D, ARL6, ARL6IP1, ARL6IP4, ARL6IP5, ARL6IP6, ARL8A, ARL8B, ARMC1, ARMC10, ARMC2, ARMC5, ARMC6, ARMC7, ARMC8, ARMC9, ARMCX1, ARMCX2, ARMCX3, ARMCX4, ARMCX5, ARMH1, ARMH3, ARMT1, ARNT, ARNT2, ARPC1A, ARPC1B, ARPC2
ARPC3, ARPC4, ARPC5, ARPC5L, ARPIN, ARPP19, ARPP21, ARR3, ARRB1, ARRB2, ARRDC1, ARRDC1-AS1, ARRDC2, ARRDC3, ARRDC4, ARRDC5, ARSA, ARSB, ARSF, ARSG, ARSI, ARSJ, ARSK, ARSL, ARV1, ARVCF, ARX, AS3MT, ASAH1, ASAH2, ASAP1, ASAP2, ASAP3, ASB1, ASB10, ASB11, ASB12, ASB13, ASB14, ASB15, ASB16, ASB16-AS1, ASB17, ASB18, ASB2, ASB3, ASB4, ASB5, ASB6, ASB7
ASB8, ASB9, ASCC1, ASCC2, ASCC3, ASCL1, ASCL2, ASCL3, ASCL4, ASF1A, ASF1B, ASGR1, ASGR2, ASH1L, ASH2L, ASIC3, ASIP, ASL, ASMTL, ASNS, ASNSD1, ASPA, ASPDH, ASPG, ASPH, ASPM, ASPRV1, ASPSCR1, ASRGL1, ASS1, ASTE1, ASTL, ASTN1, ASTN2, ASXL1, ASXL2, ASXL3, ASZ1, ATAD1, ATAD2, ATAD2B, ATAD3A, ATAD3B, ATAD3C, ATAD5, ATAT1, ATCAY, ATE1, ATF1, ATF2
ATF3, ATF4, ATF5, ATF6, ATF6B, ATF7, ATF7IP, ATF7IP2, ATG10, ATG101, ATG12, ATG13, ATG14, ATG16L1, ATG16L2, ATG2A, ATG2B, ATG3, ATG4A, ATG4B, ATG4C, ATG4D, ATG5, ATG7, ATG9A, ATG9B, ATIC, ATM, ATMIN, ATN1, ATOH1, ATOH8, ATOSA, ATOSB, ATOX1, ATP10D, ATP11A, ATP11B, ATP13A1, ATP13A2, ATP13A3, ATP13A4, ATP1A1, ATP1A2, ATP1A3, ATP1B4, ATP23, ATP2A1, ATP2A2, ATP2A3
ATP2B1, ATP2B2, ATP2B3, ATP2B4, ATP5F1A, ATP5F1B, ATP5F1C, ATP5F1D, ATP5F1E, ATP5F1EP2, ATP5IF1, ATP5MC1, ATP5MC2, ATP5MC3, ATP5ME, ATP5MF, ATP5MG, ATP5MJ, ATP5MK, ATP5PB, ATP5PD, ATP5PF, ATP5PO, ATP6AP1, ATP6AP2, ATP6V0A1, ATP6V0A2, ATP6V0A4, ATP6V0B, ATP6V0C, ATP6V0D1, ATP6V0D2, ATP6V0E1, ATP6V0E2, ATP6V1A, ATP6V1B1, ATP6V1B2, ATP6V1C1, ATP6V1C2, ATP6V1D, ATP6V1E1, ATP6V1E2, ATP6V1F, ATP6V1G1, ATP6V1G2, ATP6V1G3, ATP6V1H, ATP7A, ATP7B, ATP8A1
ATP8A2, ATP8B4, ATP9A, ATP9B, ATPAF1, ATPAF2, ATPSCKMT, ATR, ATRAID, ATRIP, ATRN, ATRNL1, ATRX, ATXN1, ATXN10, ATXN1L, ATXN2, ATXN2L, ATXN3, ATXN3L, ATXN7, ATXN7L1, ATXN7L2, ATXN7L3, ATXN7L3B, AUH, AUNIP, AUP1, AURKA, AURKAIP1, AURKB, AURKC, AUTS2, AVEN, AVIL, AVL9, AVPI1, AXDND1, AXIN1, AXIN2, AZI2, AZIN1, AZIN2, AZU1, B2M, B3GALNT1, B3GALNT2, B3GALT5-AS1, B3GAT1, B3GAT3
B3GNT2, B3GNT3, B3GNT4, B3GNT5, B3GNT9, B3GNTL1, B4GALNT3, B4GALNT4, B4GALT2, B4GALT3, B4GALT7, B4GAT1, B9D1, B9D2, BAALC, BAAT, BABAM1, BABAM2, BACC1, BACE1, BACE2, BACH1, BACH2, BAD, BAG1, BAG2, BAG3, BAG4, BAG5, BAG6, BAHCC1, BAHD1, BAIAP2, BAIAP2L1, BAIAP3, BAK1, BAMBI, BANF1, BANK1, BANP, BAP1, BARD1, BARHL1, BARHL2, BARX1, BARX2, BASP1, BATF, BATF2, BATF3
BAX, BAZ1A, BAZ1B, BAZ2A, BAZ2B, BBC3, BBIP1, BBLN, BBOF1, BBOX1, BBS1, BBS12, BBS2, BBS4, BBS5, BBS7, BBS9, BBX, BCAM, BCAP29, BCAP31, BCAR1, BCAR3, BCAS1, BCAS2, BCAS3, BCAS4, BCAT1, BCAT2, BCCIP, BCDIN3D, BCE1, BCKDHA, BCKDHB, BCKDK, BCL10, BCL11A, BCL11B, BCL2, BCL2A1, BCL2L1, BCL2L10, BCL2L11, BCL2L12, BCL2L13, BCL2L14, BCL2L2, BCL3, BCL6, BCL6B
BCL7A, BCL7B, BCL7C, BCL9, BCL9L, BCLAF1, BCLAF3, BCO1, BCOR, BCORL1, BCR, BCS1L, BDH1, BDH2, BDNF, BDP1, BECN1, BECN2, BEGAIN, BEND2, BEND3, BEND4, BEND5, BEND7, BET1, BET1L, BEX1, BEX2, BEX3, BEX4, BEX5, BFAR, BFSP1, BFSP2, BGLAP, BGN, BHLHA15, BHLHA9, BHLHE23, BHLHE40, BHLHE41, BHMT, BHMT2, BICC1, BICD1, BICD2, BICDL1, BICDL2, BICRA, BICRAL
BID, BIK, BIN1, BIN2, BIN3, BIRC2, BIRC3, BIRC5, BIRC6, BIRC7, BIRC8, BIVM, BLCAP, BLID, BLK, BLM, BLMH, BLNK, BLOC1S1, BLOC1S2, BLOC1S3, BLOC1S4, BLOC1S5, BLOC1S6, BLTP1, BLTP2, BLTP3A, BLTP3B, BLVRA, BLVRB, BLZF1, BMAL1, BMAL2, BMERB1, BMF, BMI1, BMP10, BMP2, BMP2K, BMP5, BMP6, BMP7, BMPR1A, BMPR2, BMS1, BMX, BNC1, BNC2, BNIP1, BNIP2
BNIP3, BNIP3L, BNIPL, BOC, BOD1, BOD1L1, BOK, BOLA1, BOLA2, BOLA3, BOLL, BOP1, BORA, BORCS5, BORCS6, BORCS7, BORCS8, BPGM, BPHL, BPI, BPIFB2, BPIFB3, BPNT1, BPNT2, BPTF, BPY2, BRAF, BRAP, BRAT1, BRCA1, BRCA2, BRCC3, BRD1, BRD10, BRD2, BRD3, BRD4, BRD7, BRD8, BRD9, BRDT, BRF1, BRF2, BRI3BP, BRICD5, BRINP1, BRINP2, BRINP3, BRIP1, BRIX1
BRK1, BRME1, BRMS1, BRMS1L, BROX, BRPF1, BRPF3, BRSK1, BRSK2, BRWD1, BRWD3, BSCL2, BSDC1, BSG, BSN, BSND, BSPRY, BST2, BTAF1, BTBD1, BTBD10, BTBD16, BTBD18, BTBD2, BTBD3, BTBD6, BTBD7, BTBD8, BTBD9, BTF3, BTF3L4, BTG1, BTG2, BTG3, BTG4, BTK, BTN2A2, BTRC, BUB1, BUB1B, BUB3, BUD13, BUD23, BUD31, BYSL, BZW1, BZW2, C10orf120, C10orf55, C10orf62
C10orf90, C10orf95, C11orf16, C11orf52, C11orf54, C11orf68, C11orf71, C12orf50, C12orf57, C12orf76, C14orf119, C14orf93, C15orf39, C15orf40, C15orf61, C16orf46, C16orf54, C16orf74, C16orf78, C16orf87, C16orf89, C17orf50, C17orf75, C18orf21, C18orf32, C19orf12, C19orf25, C19orf44, C19orf47, C19orf53, C19orf73, C1D, C1GALT1, C1GALT1C1, C1QBP, C1QTNF1, C1QTNF2, C1QTNF6, C1QTNF7, C1QTNF8, C1RL, C1S, C1orf105, C1orf115, C1orf122, C1orf159, C1orf174, C1orf198, C1orf21, C1orf216
C1orf226, C1orf43, C1orf50, C1orf52, C1orf74, C1orf87, C1orf94, C20orf141, C20orf173, C20orf203, C20orf96, C21orf58, C22orf23, C22orf31, C22orf39, C2CD2, C2CD2L, C2CD3, C2CD4C, C2CD5, C2CD6, C2orf15, C2orf42, C2orf48, C2orf49, C2orf68, C2orf72, C2orf74, C3, C3orf20, C3orf33, C3orf36, C3orf38, C3orf62, C3orf70, C4A, C4B, C4BPA, C4orf17, C4orf33, C4orf46, C5AR1, C5AR2, C5orf22, C5orf24, C5orf34, C5orf46, C6orf118, C6orf132, C6orf136
C6orf141, C6orf15, C6orf163, C6orf47, C6orf62, C6orf89, C7orf25, C8orf33, C8orf34, C8orf48, C8orf74, C8orf76, C8orf82, C9, C9orf152, C9orf40, C9orf43, C9orf50, C9orf72, C9orf78, CA1, CA10, CA11, CA12, CA13, CA2, CA3, CA4, CA5A, CA5B, CA8, CA9, CAAP1, CAB39, CAB39L, CABCOCO1, CABIN1, CABLES1, CABLES2, CABP1, CABP2, CABP4, CABP5, CABS1, CABYR, CACFD1, CACHD1, CACNA1A, CACNA1C, CACNA1D
CACNA1E, CACNA1G, CACNA1H, CACNA1S, CACNA2D1, CACNA2D2, CACNB1, CACNB2, CACNB3, CACNB4, CACNG4, CACTIN, CACUL1, CACYBP, CAD, CADM3, CADM4, CADPS, CADPS2, CAGE1, CALB1, CALB2, CALCOCO1, CALCOCO2, CALCRL, CALD1, CALHM3, CALM1, CALM2, CALM3, CALML3, CALML5, CALML6, CALN1, CALR, CALR3, CALY, CAMK1, CAMK1D, CAMK1G, CAMK2A, CAMK2B, CAMK2D, CAMK2G, CAMK2N1, CAMK2N2, CAMK4, CAMKK1, CAMKK2, CAMKMT
CAMKV, CAMLG, CAMSAP1, CAMSAP2, CAMSAP3, CAMTA1, CAMTA2, CAND1, CAND2, CANT1, CAP1, CAP2, CAPG, CAPN1, CAPN10, CAPN11, CAPN13, CAPN15, CAPN2, CAPN3, CAPN5, CAPN6, CAPN7, CAPN8, CAPN9, CAPNS1, CAPNS2, CAPRIN1, CAPRIN2, CAPS, CAPSL, CAPZA1, CAPZA2, CAPZA3, CAPZB, CARD10, CARD11, CARD14, CARD16, CARD17P, CARD18, CARD19, CARD6, CARD8, CARD9, CARF, CARHSP1, CARM1, CARMIL1, CARMIL2
CARNMT1, CARNS1, CARS1, CARS2, CASC3, CASD1, CASK, CASKIN1, CASKIN2, CASP1, CASP10, CASP12, CASP14, CASP2, CASP3, CASP4, CASP5, CASP6, CASP7, CASP8, CASP8AP2, CASP9, CASQ1, CASQ2, CASS4, CAST, CASTOR1, CASTOR2, CASTOR3P, CASZ1, CAT, CATIP, CATSPERD, CATSPERG, CAV1, CAV2, CAV3, CAVIN1, CAVIN2, CAVIN3, CAVIN4, CBARP, CBFA2T2, CBFA2T3, CBFB, CBL, CBLB, CBLC, CBLL1, CBLL2
CBLN3, CBR1, CBR3, CBR4, CBS, CBX1, CBX2, CBX3, CBX4, CBX5, CBX6, CBX7, CBX8, CBY1, CBY2, CC2D1A, CC2D1B, CC2D2A, CCAR1, CCAR2, CCBE1, CCDC102A, CCDC102B, CCDC106, CCDC107, CCDC110, CCDC112, CCDC116, CCDC117, CCDC12, CCDC120, CCDC121, CCDC122, CCDC124, CCDC125, CCDC126, CCDC127, CCDC13, CCDC136, CCDC137, CCDC138, CCDC14, CCDC140, CCDC141, CCDC144A, CCDC144NL, CCDC146, CCDC148, CCDC149, CCDC15
CCDC150, CCDC152, CCDC154, CCDC157, CCDC158, CCDC159, CCDC167, CCDC17, CCDC170, CCDC172, CCDC174, CCDC18, CCDC180, CCDC181, CCDC183, CCDC184, CCDC185, CCDC186, CCDC190, CCDC191, CCDC197, CCDC198, CCDC22, CCDC24, CCDC25, CCDC27, CCDC28A, CCDC28B, CCDC30, CCDC32, CCDC33, CCDC34, CCDC39, CCDC40, CCDC42, CCDC43, CCDC47, CCDC50, CCDC51, CCDC57, CCDC59, CCDC6, CCDC60, CCDC61, CCDC62, CCDC65, CCDC66, CCDC68, CCDC69, CCDC7
CCDC70, CCDC71, CCDC71L, CCDC73, CCDC74A, CCDC74B, CCDC77, CCDC78, CCDC8, CCDC80, CCDC82, CCDC83, CCDC85A, CCDC85B, CCDC85C, CCDC86, CCDC87, CCDC88A, CCDC88B, CCDC88C, CCDC89, CCDC9, CCDC90B, CCDC91, CCDC92, CCDC93, CCDC97, CCDC9B, CCER1, CCHCR1, CCIN, CCL15, CCL2, CCL3, CCL5, CCM2, CCM2L, CCN3, CCN4, CCNA1, CCNA2, CCNB1, CCNB1IP1, CCNB2, CCNB3, CCNC, CCND1, CCND2, CCND3, CCNDBP1
CCNE1, CCNE2, CCNF, CCNG1, CCNG2, CCNH, CCNI, CCNI2, CCNJ, CCNJL, CCNK, CCNL1, CCNL2, CCNO, CCNQ, CCNT1, CCNT2, CCNY, CCNYL1, CCP110, CCPG1, CCR2, CCR7, CCS, CCSER1, CCSER2, CCT2, CCT3, CCT4, CCT5, CCT6A, CCT6B, CCT7, CCT8, CCZ1, CCZ1B, CD14, CD163, CD164, CD164L2, CD19, CD1D, CD200, CD207, CD209, CD24, CD247, CD248, CD274, CD276
CD2AP, CD2BP2, CD300E, CD302, CD320, CD33, CD34, CD36, CD4, CD40, CD44, CD47, CD48, CD59, CD63, CD68, CD69, CD72, CD74, CD79A, CD79B, CD80, CD81, CD82, CD83, CD86, CD9, CD93, CD96, CD99L2, CDA, CDADC1, CDAN1, CDC123, CDC14A, CDC14B, CDC16, CDC20, CDC20B, CDC23, CDC25A, CDC25B, CDC25C, CDC26, CDC27, CDC34, CDC37, CDC37L1, CDC40, CDC42
CDC42BPA, CDC42BPB, CDC42BPG, CDC42EP1, CDC42EP2, CDC42EP3, CDC42EP4, CDC42EP5, CDC42SE1, CDC45, CDC5L, CDC6, CDC7, CDC73, CDCA2, CDCA3, CDCA4, CDCA5, CDCA7, CDCA7L, CDCA8, CDH1, CDH12, CDH13, CDH15, CDH17, CDH2, CDH23, CDH24, CDH26, CDH4, CDHR3, CDHR5, CDIN1, CDIP1, CDIPT, CDK1, CDK10, CDK11A, CDK11B, CDK12, CDK13, CDK14, CDK15, CDK16, CDK17, CDK18, CDK19, CDK2, CDK20
CDK2AP1, CDK2AP2, CDK3, CDK4, CDK5, CDK5R1, CDK5R2, CDK5RAP1, CDK5RAP2, CDK5RAP3, CDK6, CDK7, CDK8, CDK9, CDKAL1, CDKL1, CDKL2, CDKL3, CDKL4, CDKL5, CDKN1A, CDKN1B, CDKN1C, CDKN2A, CDKN2AIP, CDKN2AIPNL, CDKN2B, CDKN2C, CDKN2D, CDKN3, CDNF, CDO1, CDPF1, CDR1, CDR2, CDR2L, CDRT15, CDRT15P3, CDRT4, CDS1, CDS2, CDSN, CDT1, CDV3, CDX1, CDX2, CDX4, CDY1, CDY2A, CDYL
CDYL2, CEACAM19, CEBPA, CEBPB, CEBPD, CEBPE, CEBPG, CEBPZ, CECR2, CEFIP, CEL, CELA3A, CELA3B, CELF1, CELF2, CELF3, CELF4, CELF5, CELSR1, CELSR2, CEMIP, CEMIP2, CENATAC, CEND1, CENPA, CENPB, CENPBD1P, CENPC, CENPE, CENPF, CENPH, CENPI, CENPK, CENPL, CENPM, CENPN, CENPO, CENPP, CENPQ, CENPS, CENPT, CENPU, CENPV, CENPW, CENPX, CEP104, CEP112, CEP120, CEP126, CEP128
CEP131, CEP135, CEP15, CEP152, CEP162, CEP164, CEP170, CEP170B, CEP170P1, CEP19, CEP192, CEP20, CEP250, CEP290, CEP295, CEP295NL, CEP350, CEP41, CEP43, CEP44, CEP55, CEP57, CEP57L1, CEP63, CEP68, CEP70, CEP72, CEP76, CEP78, CEP83, CEP85, CEP85L, CEP89, CEP95, CEP97, CERCAM, CERK, CERKL, CERS1, CERS2, CERS3, CERS4, CERS5, CERS6, CERT1, CES1, CES2, CES3, CES4A, CETN1
CETN2, CETN3, CETP, CFAP100, CFAP119, CFAP141, CFAP157, CFAP161, CFAP184, CFAP20, CFAP206, CFAP20DC, CFAP210, CFAP251, CFAP263, CFAP298, CFAP299, CFAP300, CFAP36, CFAP410, CFAP418, CFAP43, CFAP44, CFAP45, CFAP46, CFAP47, CFAP52, CFAP53, CFAP57, CFAP58, CFAP65, CFAP68, CFAP69, CFAP73, CFAP74, CFAP77, CFAP90, CFAP91, CFAP97, CFAP97D1, CFB, CFDP1, CFH, CFHR1, CFHR2, CFHR5, CFL1, CFL2, CFLAR, CFTR
CGAS, CGB1, CGB2, CGB7, CGB8, CGGBP1, CGN, CGNL1, CGREF1, CGRRF1, CHAC2, CHAD, CHAF1A, CHAF1B, CHAMP1, CHAT, CHCHD1, CHCHD10, CHCHD2, CHCHD2P9, CHCHD3, CHCHD4, CHCHD5, CHCHD6, CHCHD7, CHCT1, CHD1, CHD1L, CHD2, CHD3, CHD4, CHD5, CHD6, CHD7, CHD8, CHD9, CHDH, CHEK1, CHEK2, CHERP, CHFR, CHGA, CHGB, CHI3L1, CHI3L2, CHIA, CHIC2, CHID1, CHIT1, CHKA
CHKB, CHLSN, CHM, CHML, CHMP1A, CHMP1B, CHMP2A, CHMP2B, CHMP3, CHMP4A, CHMP4B, CHMP4BP1, CHMP4C, CHMP5, CHMP6, CHMP7, CHN1, CHN2, CHODL, CHORDC1, CHP1, CHP2, CHPF, CHPF2, CHPT1, CHRAC1, CHRDL2, CHRM1, CHRNA3, CHRNA4, CHRND, CHST1, CHST10, CHST12, CHST13, CHST14, CHST15, CHST3, CHST6, CHST7, CHST9, CHSY1, CHSY3, CHTF18, CHTF8, CHTOP, CHUK, CHURC1, CIAO1, CIAO2A
CIAO2B, CIAO3, CIAPIN1, CIART, CIB1, CIB2, CIB3, CIB4, CIBAR1, CIC, CIDEA, CIDEB, CIDEC, CIITA, CILK1, CIMAP1A, CIMAP1C, CIMAP1D, CIMAP3, CIMIP1, CIMIP2A, CIMIP4, CIMIP6, CINP, CIP2A, CIPC, CIR1, CIRBP, CIROZ, CISD1, CISD2, CISH, CIT, CITED1, CITED2, CITED4, CIZ1, CKAP2, CKAP2L, CKAP4, CKAP5, CKB, CKLF, CKM, CKMT1A, CKMT2, CKS1B, CKS2, CLASP1, CLASP2
CLASRP, CLBA1, CLC, CLCA2, CLCC1, CLCF1, CLCN2, CLCN3, CLCN5, CLCN6, CLCN7, CLDN1, CLDN10, CLDN11, CLDN12, CLDN14, CLDN15, CLDN16, CLDN17, CLDN18, CLDN19, CLDN2, CLDN20, CLDN22, CLDN3, CLDN4, CLDN5, CLDN6, CLDN7, CLDN8, CLDN9, CLDND1, CLDND2, CLEC11A, CLEC12A, CLEC16A, CLEC17A, CLEC1B, CLEC3B, CLEC4A, CLEC4C, CLEC4F, CLEC4M, CLEC5A, CLEC7A, CLHC1, CLIC1, CLIC2, CLIC3, CLIC4
CLIC5, CLIC6, CLINT1, CLIP1, CLIP2, CLIP3, CLIP4, CLK1, CLK2, CLK3, CLK4, CLMN, CLMP, CLN3, CLN5, CLN6, CLNK, CLNS1A, CLOCK, CLP1, CLPB, CLPP, CLPTM1, CLPX, CLSPN, CLTA, CLTB, CLTC, CLTCL1, CLTRN, CLU, CLUAP1, CLUH, CLUHP3, CLVS1, CLVS2, CLYBL, CMA1, CMAS, CMBL, CMC1, CMC2, CMC4, CMIP, CMKLR2, CMPK1, CMSS1, CMTM1, CMTM3, CMTM4
CMTM5, CMTM8, CMTR1, CMTR2, CMYA5, CNBP, CNDP1, CNDP2, CNEP1R1, CNFN, CNGB1, CNIH1, CNKSR1, CNKSR2, CNKSR3, CNMD, CNN1, CNN2, CNN3, CNNM1, CNNM2, CNNM3, CNNM4, CNOT1, CNOT10, CNOT11, CNOT2, CNOT3, CNOT4, CNOT6, CNOT6L, CNOT7, CNOT8, CNOT9, CNP, CNPPD1, CNPY2, CNPY3, CNPY4, CNRIP1, CNST, CNTD1, CNTF, CNTLN, CNTN5, CNTNAP1, CNTNAP3B, CNTRL, CNTROB, COA1
COA3, COA5, COA6, COA7, COA8, COASY, COBL, COBLL1, COCH, COG2, COG3, COG4, COG5, COG6, COG7, COG8, COIL, COL12A1, COL13A1, COL14A1, COL16A1, COL1A1, COL23A1, COL24A1, COL25A1, COL26A1, COL2A1, COL4A2, COL4A3, COL5A1, COL5A3, COL6A1, COL6A2, COL6A5, COL8A1, COL9A1, COL9A2, COL9A3, COLEC10, COLEC11, COLEC12, COLGALT1, COLGALT2, COMMD1, COMMD10, COMMD2, COMMD3, COMMD4, COMMD5, COMMD6
COMMD7, COMMD8, COMMD9, COMT, COMTD1, COP1, COPA, COPB1, COPB2, COPE, COPG1, COPG2, COPRS, COPS2, COPS3, COPS4, COPS5, COPS6, COPS7A, COPS7B, COPS8, COPS9, COPZ1, COPZ2, COQ10A, COQ10B, COQ2, COQ3, COQ4, COQ5, COQ6, COQ7, COQ8A, COQ8B, COQ9, CORIN, CORO1A, CORO1B, CORO1C, CORO2A, CORO2B, CORO6, CORO7, CORT, COTL1, COX10, COX11, COX14, COX15, COX16
COX17, COX18, COX19, COX20, COX4I1, COX4I2, COX5A, COX5B, COX6A1, COX6A2, COX6B1, COX6B2, COX6C, COX7A2, COX7A2L, COX7B, COX7C, COX8A, CPA4, CPA5, CPA6, CPAP, CPD, CPE, CPEB1, CPEB2, CPEB3, CPEB4, CPED1, CPLANE1, CPLANE2, CPLX1, CPLX2, CPLX4, CPN1, CPNE1, CPNE2, CPNE3, CPNE4, CPNE5, CPNE6, CPNE7, CPNE8, CPNE9, CPOX, CPPED1, CPS1, CPSF1, CPSF2, CPSF3
CPSF4, CPSF4L, CPSF6, CPSF7, CPT1A, CPT1B, CPT2, CPTP, CPVL, CPZ, CRABP1, CRABP2, CRACD, CRACR2A, CRACR2B, CRADD, CRAMP1, CRAT, CRB1, CRB2, CRB3, CRBN, CRCP, CRCT1, CREB1, CREB3, CREB3L1, CREB3L2, CREB3L3, CREB3L4, CREB5, CREBBP, CREBL2, CREBRF, CREBZF, CREG1, CRELD1, CREM, CRHBP, CRIP1, CRIP2, CRIPT, CRISP3, CRISPLD2, CRK, CRKL, CRLF2, CRLF3, CRLS1, CRMP1
CRNKL1, CRNN, CROCC, CROCCP2, CROT, CRTAC1, CRTAP, CRTC1, CRTC2, CRTC3, CRX, CRY1, CRY2, CRYAA, CRYAB, CRYBA1, CRYBA2, CRYBA4, CRYBB1, CRYBB2, CRYBB3, CRYBG1, CRYBG3, CRYGA, CRYGB, CRYGC, CRYGD, CRYGS, CRYL1, CRYM, CRYZ, CRYZL1, CS, CSAD, CSAG1, CSAG2, CSDC2, CSDE1, CSE1L, CSF1, CSF1R, CSF2, CSF2RB, CSGALNACT1, CSGALNACT2, CSH1, CSH2, CSK, CSMD1, CSN3
CSNK1A1, CSNK1A1L, CSNK1D, CSNK1E, CSNK1G1, CSNK1G2, CSNK1G3, CSNK2A1, CSNK2A2, CSNK2A3, CSNK2B, CSPG4, CSPG5, CSPP1, CSRNP1, CSRNP2, CSRNP3, CSRP1, CSRP2, CSRP3, CST11, CST3, CST6, CST7, CSTA, CSTB, CSTF1, CSTF2, CSTF2T, CSTF3, CSTPP1, CT45A1, CT45A10, CT45A3, CT45A5, CT45A6, CT45A7, CT55, CTAG1B, CTAG2, CTBP1, CTBP2, CTBS, CTC1, CTCF, CTCFL, CTDNEP1, CTDP1, CTDSP1, CTDSP2
CTDSPL, CTDSPL2, CTF1, CTH, CTHRC1, CTIF, CTLA4, CTNNA1, CTNNA2, CTNNA3, CTNNAL1, CTNNB1, CTNNBIP1, CTNNBL1, CTNND1, CTNND2, CTPS1, CTPS2, CTR9, CTSA, CTSB, CTSC, CTSD, CTSE, CTSF, CTSG, CTSH, CTSK, CTSL, CTSL3P, CTSO, CTSS, CTSV, CTSW, CTSZ, CTTN, CTTNBP2, CTTNBP2NL, CTU1, CTU2, CUBN, CUEDC1, CUEDC2, CUL1, CUL2, CUL3, CUL4A, CUL4B, CUL5, CUL7
CUL9, CUSTOS, CUTC, CUX1, CUX2, CUZD1, CWC15, CWC22, CWC25, CWC27, CWF19L1, CWF19L2, CX3CL1, CX3CR1, CXADR, CXCL16, CXCR2, CXCR4, CXXC1, CXXC4, CXXC5, CXorf38, CYB561, CYB561A3, CYB5A, CYB5B, CYB5D1, CYB5D2, CYB5R1, CYB5R2, CYB5R3, CYB5R4, CYBA, CYBB, CYBRD1, CYC1, CYCS, CYFIP1, CYFIP2, CYGB, CYLC2, CYLD, CYP11A1, CYP11B1, CYP11B2, CYP17A1, CYP19A1, CYP1A1, CYP1A2, CYP1B1
CYP20A1, CYP24A1, CYP26A1, CYP26B1, CYP27A1, CYP27C1, CYP2A6, CYP2B6, CYP2C8, CYP2D6, CYP2U1, CYP3A4, CYP4A11, CYP4A22, CYP4B1, CYP4F12, CYP4F2, CYP4F22, CYP4V2, CYREN, CYRIA, CYRIB, CYS1, CYSRT1, CYSTM1, CYTH1, CYTH2, CYTH3, CYTH4, CYTIP, CYYR1, CZIB, D2HGDH, DAAM1, DAAM2, DAB1, DAB2, DAB2IP, DACH1, DACH2, DACT1, DACT2, DACT3, DAD1, DAG1, DAGLB, DALRD3, DAO, DAP, DAP3
DAPK1, DAPK2, DAPK3, DAPL1, DAPP1, DARS1, DARS2, DAW1, DAXX, DAZ1, DAZ3, DAZ4, DAZAP1, DAZAP2, DAZL, DBF4, DBF4B, DBH, DBI, DBN1, DBNDD2, DBNL, DBP, DBR1, DBT, DCAF1, DCAF10, DCAF11, DCAF12, DCAF12L1, DCAF12L2, DCAF13, DCAF15, DCAF16, DCAF17, DCAF4, DCAF4L1, DCAF4L2, DCAF5, DCAF6, DCAF7, DCAF8, DCAKD, DCANP1, DCBLD2, DCD, DCDC1, DCDC2, DCHS2, DCK
DCLK1, DCLK2, DCLK3, DCLRE1A, DCLRE1B, DCLRE1C, DCN, DCP1A, DCP1B, DCP2, DCPS, DCT, DCTD, DCTN1, DCTN2, DCTN3, DCTN4, DCTN5, DCTN6, DCTPP1, DCUN1D1, DCUN1D2, DCUN1D3, DCUN1D4, DCUN1D5, DCX, DCXR, DDA1, DDAH1, DDAH2, DDB1, DDB2, DDC, DDHD1, DDHD2, DDI1, DDI2, DDIAS, DDIT3, DDIT4, DDIT4L, DDN, DDO, DDOST, DDR1, DDR2, DDRGK1, DDT, DDTL, DDX1
DDX10, DDX11, DDX12P, DDX17, DDX18, DDX19A, DDX19B, DDX20, DDX21, DDX23, DDX24, DDX25, DDX27, DDX28, DDX31, DDX39A, DDX39B, DDX3X, DDX3Y, DDX4, DDX41, DDX42, DDX43, DDX46, DDX47, DDX49, DDX5, DDX50, DDX51, DDX52, DDX53, DDX54, DDX55, DDX56, DDX59, DDX6, DDX60, DDX60L, DEAF1, DECR1, DECR2, DEDD, DEDD2, DEF6, DEF8, DEFA3, DEFB4A, DEGS1, DEK, DELE1
DELEC1, DENND10, DENND10P1, DENND11, DENND1A, DENND1B, DENND1C, DENND2A, DENND2B, DENND2C, DENND2D, DENND3, DENND4A, DENND4B, DENND4C, DENND5A, DENND5B, DENND6A, DENND6B, DENR, DEPDC1, DEPDC1B, DEPDC5, DEPDC7, DEPP1, DEPTOR, DERA, DERL1, DERL2, DERL3, DERPC, DES, DESI1, DESI2, DET1, DEUP1, DEXI, DFFA, DFFB, DGAT1, DGAT2, DGCR2, DGCR6, DGCR6L, DGCR8, DGKA, DGKB, DGKD, DGKE, DGKG
DGKH, DGKI, DGKQ, DGKZ, DGLUCY, DGUOK, DHCR24, DHCR7, DHDDS, DHDH, DHFR, DHFR2, DHODH, DHPS, DHRS1, DHRS11, DHRS12, DHRS13, DHRS2, DHRS3, DHRS4, DHRS7, DHRS7B, DHRS9, DHRSX, DHTKD1, DHX15, DHX16, DHX29, DHX30, DHX32, DHX33, DHX34, DHX35, DHX36, DHX37, DHX38, DHX40, DHX57, DHX58, DHX8, DHX9, DIABLO, DIAPH1, DIAPH2, DIAPH3, DICER1, DIDO1, DIMT1, DIO2
DIP2A, DIP2B, DIP2C, DIPK1A, DIPK1B, DIRAS1, DIRAS2, DIRAS3, DIS3, DIS3L, DIS3L2, DISC1, DISP1, DISP3, DIXDC1, DKC1, DKK3, DKKL1, DLAT, DLC1, DLD, DLG1, DLG2, DLG3, DLG4, DLG5, DLGAP2, DLGAP3, DLGAP4, DLGAP5, DLK2, DLST, DLX1, DLX2, DLX3, DLX4, DLX5, DLX6, DMAC1, DMAC2L, DMAP1, DMBT1, DMBX1, DMC1, DMD, DMKN, DMPK, DMRT1, DMRT2, DMRT3
DMRTA1, DMRTB1, DMRTC1, DMRTC2, DMTF1, DMTN, DMWD, DMXL1, DMXL2, DNA2, DNAAF1, DNAAF10, DNAAF11, DNAAF19, DNAAF2, DNAAF3, DNAAF4, DNAAF5, DNAAF6, DNAAF8, DNAAF9, DNAH1, DNAH10, DNAH11, DNAH12, DNAH14, DNAH2, DNAH3, DNAH5, DNAH6, DNAH7, DNAH8, DNAH9, DNAI1, DNAI2, DNAI3, DNAI7, DNAJA1, DNAJA2, DNAJA3, DNAJA4, DNAJB1, DNAJB13, DNAJB14, DNAJB2, DNAJB4, DNAJB5, DNAJB6, DNAJB7, DNAJB8
DNAJB9, DNAJC1, DNAJC11, DNAJC12, DNAJC13, DNAJC14, DNAJC15, DNAJC16, DNAJC17, DNAJC18, DNAJC19, DNAJC2, DNAJC21, DNAJC24, DNAJC27, DNAJC28, DNAJC3, DNAJC30, DNAJC4, DNAJC5, DNAJC5B, DNAJC6, DNAJC7, DNAJC8, DNAJC9, DNAL1, DNAL4, DNALI1, DNASE1, DNASE1L1, DNASE1L2, DNASE1L3, DNASE2, DNASE2B, DND1, DNHD1, DNLZ, DNM1, DNM1L, DNM2, DNM3, DNMBP, DNMT1, DNMT3A, DNMT3B, DNMT3L, DNPEP, DNPH1, DNTT, DNTTIP1
DNTTIP2, DOC2A, DOC2B, DOCK1, DOCK10, DOCK11, DOCK2, DOCK3, DOCK4, DOCK5, DOCK6, DOCK7, DOCK8, DOCK9, DOHH, DOK1, DOK2, DOK3, DOK4, DOK5, DOK6, DOK7, DOLK, DOLPP1, DONSON, DOP1A, DOP1B, DOT1L, DPAGT1, DPCD, DPEP1, DPF1, DPF2, DPF3, DPH1, DPH2, DPH3, DPH5, DPH6, DPH7, DPM1, DPM2, DPM3, DPP10, DPP3, DPP4, DPP6, DPP7, DPP8, DPP9
DPPA2, DPPA3, DPPA4, DPT, DPY19L1, DPY19L2, DPY19L2P1, DPY19L3, DPY19L4, DPY30, DPYD, DPYS, DPYSL2, DPYSL3, DPYSL4, DPYSL5, DQX1, DR1, DRAM1, DRAM2, DRAP1, DRC1, DRC12, DRC3, DRC7, DRD2, DRG1, DRG2, DRICH1, DROSHA, DRP2, DSCAM, DSCAML1, DSCC1, DSE, DSEL, DSG2, DSN1, DSP, DST, DSTN, DSTYK, DTD1, DTD2, DTL, DTNA, DTNB, DTNBP1, DTWD1, DTWD2
DTX1, DTX2, DTX3, DTX3L, DTX4, DTYMK, DUS1L, DUS2, DUS3L, DUS4L, DUSP1, DUSP10, DUSP11, DUSP12, DUSP13A, DUSP13B, DUSP14, DUSP15, DUSP16, DUSP18, DUSP19, DUSP2, DUSP21, DUSP22, DUSP23, DUSP26, DUSP28, DUSP29, DUSP3, DUSP4, DUSP5, DUSP6, DUSP7, DUSP8, DUSP9, DUT, DUX1, DUX3, DUX4, DUX4L9, DVL1, DVL1P1, DVL2, DVL3, DXO, DYDC1, DYDC2, DYM, DYNC1H1, DYNC1I1
DYNC1I2, DYNC1LI1, DYNC1LI2, DYNC2H1, DYNC2I1, DYNC2I2, DYNC2LI1, DYNLL1, DYNLL2, DYNLRB1, DYNLRB2, DYNLT1, DYNLT2B, DYNLT3, DYNLT4, DYNLT5, DYRK1A, DYRK1B, DYRK2, DYRK3, DYRK4, DYSF, DZANK1, DZIP1, DZIP1L, DZIP3, E2F1, E2F2, E2F3, E2F4, E2F5, E2F6, E2F7, E2F8, E4F1, EAF1, EAF2, EAPP, EARS2, EBF1, EBF2, EBF3, EBF4, EBLN2, EBNA1BP2, EBP, ECD, ECE1, ECE2, ECEL1
ECH1, ECHDC1, ECHDC2, ECHS1, ECI1, ECI2, ECM1, ECPAS, ECSCR, ECSIT, ECT2, ECT2L, EDA, EDARADD, EDC3, EDC4, EDEM1, EDEM3, EDF1, EDN1, EDN2, EDNRB, EDRF1, EEA1, EED, EEF1A1, EEF1A1P5, EEF1A2, EEF1AKMT1, EEF1AKMT3, EEF1AKMT4, EEF1AKMT4-ECE2, EEF1B2, EEF1D, EEF1DP3, EEF1E1, EEF1G, EEF2, EEF2K, EEF2KMT, EEFSEC, EEIG1, EEIG2, EEPD1, EFCAB11, EFCAB12, EFCAB14, EFCAB2, EFCAB3, EFCAB6
EFCAB7, EFCC1, EFHC1, EFHC2, EFHD1, EFHD2, EFL1, EFNA2, EFNA5, EFNB2, EFNB3, EFR3A, EFR3B, EFS, EFTUD2, EGF, EGFL8, EGFLAM, EGFR, EGLN1, EGLN2, EGLN3, EGR1, EGR2, EGR3, EGR4, EHBP1, EHBP1L1, EHD1, EHD2, EHD3, EHD4, EHF, EHHADH, EHMT1, EHMT2, EI24, EID1, EID2, EID2B, EID3, EIF1, EIF1AD, EIF1AX, EIF1AY, EIF1B, EIF2A, EIF2AK1, EIF2AK2, EIF2AK3